temocaprilat
Rattus norvegicus, Comparative Toxicogenomics Database, MeSH C069156

Interactions in context:
- ABCC2 protein affects the transport of temocaprilat (PMID 11348856, 15507541)
- ABCC2 protein results in increased transport of temocaprilat (PMID 9067317)
- Adenosine Triphosphate promotes the reaction [ABCC2 protein results in increased transport of temocaprilat] (PMID 9067317)
- S-(2,4-dinitrophenyl)glutathione inhibits the reaction [ABCC2 protein results in increased transport of temocaprilat] (PMID 9067317)
- temocaprilat inhibits the reaction [ABCC2 protein results in increased transport of S-(2,4-dinitrophenyl)glutathione] (PMID 9067317)
